Reaction: L-alanine + 2-sulfinoacetaldehyde = pyruvate + hypotaurine
Mass and charge balanced.

The same reaction in each source database:
- MetaCyc: pyruvate + hypotaurine <=> L-alanine + 2-sulfinoacetaldehyde
- Rhea: hypotaurine + pyruvate = 2-sulfinoacetaldehyde + L-alanine
- SABIO-RK: Pyruvate + Hypotaurine = L-Alanine + 2-Sulfinoacetaldehyde
- ModelSEED: Pyruvate + Hypotaurine = L-Alanine + 2-sulfinoacetaldehyde

Names: taurine--pyruvate aminotransferase
EC numbers: 2.6.1.77 (taurine--pyruvate aminotransferase)
Source identifiers: MetaCyc RXN-14907, Rhea 58056, SABIO-RK 13591, ModelSEED rxn42436
MetaNetX MNXR119013
